Reaction: 2 Fe(II)-[cytochrome b5] + an (8Z,11Z,14Z)-icosatrienoyl-containing glycerolipid + O2 = 2 Fe(III)-[cytochrome b5] + (5Z,8Z,11Z,14Z)-eicosatetraenoyl-containing glycerolipid + 2 H2O
Not balanced or not checked.
Compounds:
- Fe(II)-[cytochrome b5] (MNXM1090125; rheaG:10438)
- an (8Z,11Z,14Z)-icosatrienoyl-containing glycerolipid (MNXM146020; chebi:90076), C20H33O*, charge 0, SMILES [*]C(=O)CCCCCC/C=C\C/C=C\C/C=C\CCCCC
- O2 (MNXM735438; chebi:15379), O2, charge 0, SMILES O=O
- Fe(III)-[cytochrome b5] (MNXM1090126; rheaG:10439)
- (5Z,8Z,11Z,14Z)-eicosatetraenoyl-containing glycerolipid (MNXM42488; chebi:90077), C20H31O*, charge 0, SMILES [*]C(=O)CCC/C=C\C/C=C\C/C=C\C/C=C\CCCCC
- H2O (WATER; mnx:WATER), H2O, charge 0, SMILES [H]O[H]

The same reaction in each source database:
- Rhea: an (8Z,11Z,14Z)-icosatrienoyl-containing glycerolipid + 2 Fe(II)-[cytochrome b5] + O2 + 2 H(+) = (5Z,8Z,11Z,14Z)-eicosatetraenoyl-containing glycerolipid + 2 Fe(III)-[cytochrome b5] + 2 H2O

Names: acyl-lipid (8-3)-desaturase
EC numbers: 1.14.19.30 (acyl-lipid (8-3)-desaturase)
Source identifiers: Rhea 46260
MetaNetX MNXR168836
